Complex: Ppm1a-Vdr complex
Organism: Rattus norvegicus
Source: CORUM 5.0

Subunits:
- Ppm1a
- Vdr